MNXR95110: 7-mercaptoheptanoate synthase

Reaction: NADH (MNXM10) + H(+) (MNXM1) + 7-oxoheptanoic acid (MNXM4423) + L-cysteine (MNXM738068) = 7-Mercaptoheptanoic acid (MNXM5029) + L-serine (MNXM737787) + NAD(+) (MNXM8)
Mass and charge balanced.
Compounds:
- NADH (MNXM10; chebi:57945), C21H27N7O14P2, charge -2, SMILES NC(=O)C1=CN([C@@H]2O[C@H](COP(=O)([O-])OP(=O)([O-])OC[C@H]3O[C@@H](N4C=NC5=C4N=CN=C5N)[C@H](O)[C@@H]3O)[C@@H](O)[C@H]2O)C=CC1
- H(+) (MNXM1; mnx:PROTON), H, charge 1, SMILES [H+]
- 7-oxoheptanoic acid (MNXM4423; chebi:80588), C7H12O3, charge 0, SMILES O=CCCCCCC(=O)O
- L-cysteine (MNXM738068; chebi:35235), C3H7NO2S, charge 0, SMILES [NH3+][C@@H](CS)C(=O)[O-]
- 7-Mercaptoheptanoic acid (MNXM5029; chebi:80591), C7H14O2S, charge 0, SMILES O=C(O)CCCCCCS
- L-serine (MNXM737787; chebi:33384), C3H7NO3, charge 0, SMILES [NH3+][C@@H](CO)C(=O)[O-]
- NAD(+) (MNXM8; chebi:57540), C21H26N7O14P2, charge -1, SMILES NC(=O)C1=CC=C[N+]([C@@H]2O[C@H](COP(=O)([O-])OP(=O)([O-])OC[C@H]3O[C@@H](N4C=NC5=C4N=CN=C5N)[C@H](O)[C@@H]3O)[C@@H](O)[C@H]2O)=C1

The same reaction in each source database:
- BiGG 7MHS: Nicotinamide adenine dinucleotide + L-Serine + 7-mercaptoheptanoic acid = L-Cysteine + H+ + Nicotinamide adenine dinucleotide - reduced + 7-oxoheptanoic acid
- ModelSEED rxn10424 (7-mercaptoheptanoate synthase; 7MHS): NADH + H+ + L-Cysteine + 7-oxoheptanoic acid = NAD + L-Serine + 7-mercaptoheptanoic acid
